Pathway: UMP biosynthesis via de novo pathway
Organism: Legionella pneumophila (strain Lens)

Class: Pyrimidine metabolism

Sub-pathway: (S)-dihydroorotate from bicarbonate
Step 2 of 3: Aspartate carbamoyltransferase catalytic subunit, gene pyrB (lpl0622), UniProt Q5WYW3, EC 2.1.3.2
  carbamoyl phosphate + L-aspartate = N-carbamoyl-L-aspartate + phosphate + H(+) [RHEA:20013]
  Function: Catalyzes the condensation of carbamoyl phosphate and aspartate to form carbamoyl aspartate and inorganic phosphate, the committed step in the de novo pyrimidine nucleotide biosynthesis pathway.
  Evidence for the pathway: by sequence model

Sub-pathway: orotate from (S)-dihydroorotate (quinone route)
Step 1 of 1: Dihydroorotate dehydrogenase (quinone), gene pyrD (lpl1785), UniProt Q5WVN0, EC 1.3.5.2
  (S)-dihydroorotate + a quinone = orotate + a quinol [RHEA:30187]
  Cofactors: FMN
  Location: Cell membrane; Peripheral membrane protein
  Evidence for the pathway: by sequence model

Sub-pathway: UMP from orotate
Step 1 of 2: Orotate phosphoribosyltransferase, gene pyrE (lpl1212), UniProt Q5WX86, EC 2.4.2.10
  orotidine 5'-phosphate + diphosphate = orotate + 5-phospho-alpha-D-ribose 1-diphosphate [RHEA:10380]
  Cofactors: Mg(2+)
  Evidence for the pathway: by sequence model
Step 2 of 2: Orotidine 5'-phosphate decarboxylase, gene pyrF (lpl1376), UniProt Q5WWS3, EC 4.1.1.23
  orotidine 5'-phosphate + H(+) = UMP + CO2 [RHEA:11596]
  Function: Catalyzes the decarboxylation of orotidine 5'-monophosphate (OMP) to uridine 5'-monophosphate (UMP).
  Evidence for the pathway: by sequence model
